Protein lipoylation via endogenous pathway in Myxococcus xanthus (strain DK1622)

Class: Protein modification

Sub-pathway: protein N(6)-(lipoyl)lysine from octanoyl-[acyl-carrier-protein]
Step 2 of 2: Lipoyl synthase, gene lipA (MXAN_4218), UniProt Q1D4N0, EC 2.8.1.8
  [[Fe-S] cluster scaffold protein carrying a second [4Fe-4S](2+) cluster] + N(6)-octanoyl-L-lysyl-[protein] + 2 oxidized [2Fe-2S]-[ferredoxin] + 2 S-adenosyl-L-methionine + 4 H(+) = [[Fe-S] cluster scaffold protein] + N(6)-[(R)-dihydrolipoyl]-L-lysyl-[protein] + 4 Fe(3+) + 2 hydrogen sulfide + 2 5'-deoxyadenosine + 2 L-methionine + 2 reduced [2Fe-2S]-[ferredoxin] [RHEA:16585]
  Cofactors: [4Fe-4S] cluster
  Location: Cytoplasm
  Function: Catalyzes the radical-mediated insertion of two sulfur atoms into the C-6 and C-8 positions of the octanoyl moiety bound to the lipoyl domains of lipoate-dependent enzymes, thereby converting the octanoylated domains into lipoylated derivatives.
  Evidence for the pathway: by sequence model
